RHEA:16393: juvenile-hormone esterase

Enzyme classification: EC 3.1.1.59, juvenile-hormone esterase
Equation: juvenile hormone II + H2O = juvenile hormone II carboxylate + methanol + H(+)
Left side:
- juvenile hormone II: CHEBI:15581; formula C17H28O3, charge 0; SMILES CC[C@]1(C)O[C@@H]1CC/C(C)=C/CC/C(C)=C/C(=O)OC
- H2O [water]: CHEBI:15377; formula H2O, charge 0; SMILES O
Right side:
- juvenile hormone II carboxylate [(2E,6E,10R,11S)-10,11-epoxy-3,7,11-trimethyltrideca-2,6-dienoate]: CHEBI:57421; formula C16H25O3, charge -1; SMILES CC[C@]1(C)O[C@@H]1CC/C(C)=C/CC/C(C)=C/C(=O)[O-]
- methanol: CHEBI:17790; formula CH4O, charge 0; SMILES CO
- H(+) [hydron]: CHEBI:15378; formula H, charge 1; SMILES [H+]
Reaction SMILES (left to right): CC[C@]1(C)O[C@@H]1CC/C(C)=C/CC/C(C)=C/C(=O)OC.[H]O[H]>>CC[C@]1(C)O[C@@H]1CC/C(C)=C/CC/C(C)=C/C(=O)[O-].CO.[H+]
Status: approved, chemically balanced.
Gene Ontology function: GO:0004453 juvenile-hormone esterase activity
Cross-references: MetaCyc JUVENILE-HORMONE-ESTERASE-RXN; KEGG R04608
Comment: Published in: "Regulation of the juvenile hormone titer." de Kort, C.A.D. and Granger, N.A. Annu. Rev. Entomol. 26 (1981) 1–28. "Metabolism of juvenile hormone by the epidermis of the tobacco hornworm (Manduca sexta)." Mitsui, T., Riddiford, L.M. and Bellamy, G. Insect Biochem. 9 (1979) 637–643.
Specific form of: a carboxylic ester + H2O = an alcohol + a carboxylate + H(+) (RHEA:21164)
